# hsa-miR-218-1-3p

Organism: Homo sapiens
Source: miRTarBase
Content: experimentally tested microRNA to target interactions; genes are those of the organism named

Repressed targets with strong evidence (2):
- PIK3C2A (phosphatidylinositol-4-phosphate 3-kinase catalytic subunit type 2 alpha): qRT-PCR, Western blot, MTT; PMID 25760926
- PIK3R1 (phosphoinositide-3-kinase regulatory subunit 1): qRT-PCR, Western blot, MTT; PMID 25760926

Weak evidence from CLASH, PMID 23622248 (1):
- SLCO3A1 (solute carrier organic anion transporter family member 3A1)

Weak evidence from HITS-CLIP, PMID 19536157 (1):
PYGO2

Weak evidence from HITS-CLIP, PMID 23313552 (2):
- EBNA1BP2 (EBNA1 binding protein 2)
- KLHL7 (kelch like family member 7)

Weak evidence from HITS-CLIP, PMID 23706177 (2):
ABCA2, CPA4

Weak evidence from HITS-CLIP, PMID 23824327 (5):
FER IRAK4 MYO10 RNF122 ZDHHC5

Weak evidence from HITS-CLIP, PMID 24906430 (1):
ZFP14

Weak evidence from HITS-CLIP, PMID 27418678 (1):
HOXD12

Weak evidence from PAR-CLIP, PMID 20371350 (5):
TBC1D13 DMRT2 RPL15 EXOC8 LHX6

Weak evidence from PAR-CLIP, PMID 21572407 (4):
- TMEM81 (transmembrane protein 81)
- DUSP1 (dual specificity phosphatase 1)
- BTG2 (BTG anti-proliferation factor 2)
- FRS2 (fibroblast growth factor receptor substrate 2)

Weak evidence from PAR-CLIP, PMID 22012620 (1):
- TPD52L3 (TPD52 like 3)

Weak evidence from PAR-CLIP, PMID 22100165 (2):
DIP2C-AS1 P2RX7

Weak evidence from PAR-CLIP, PMID 22291592 (2):
- PCDHGB4 (protocadherin gamma subfamily B, 4)
- SRGAP2 (SLIT-ROBO Rho GTPase activating protein 2)

Weak evidence from PAR-CLIP, PMID 23446348 (2):
CD38, H2AC13

Weak evidence from PAR-CLIP, PMID 23592263 (6):
NDUFB5, NPEPPS, PSMA1, PHF19, SLC39A9, ZNF426

Weak evidence from PAR-CLIP, PMID 26701625 (2):
CRKL, MOB3A

Weak evidence from PAR-CLIP, PMID 27292025 (3):
ROPN1B, MAP7, CCDC15
